MIBiG BGC0002178: gramillin A, gramillin B

Organism: Fusarium graminearum PH-1 (NCBI taxon 229533)
Biosynthetic class: NRPS, Type I
Locus: CM000574.1, positions 145406-215395
Annotation: completeness unknown, quality questionable, entry retired (validation failed).

Compounds
- gramillin A: C35H58O12N8S2, 846.3615 Da; class Lipopeptide, Macrocyclic; moieties anhydride bond, disulfide bond; SMILES CCCCCCCC[C@H]1C(=O)N[C@H]2CSSC[C@@H](C(=O)OC(=O)CC[C@@H](C(=O)N[C@H](C(=O)N[C@H](C(=O)N[C@H](C(=O)N1)CC(C(=O)N)O)CO)CC(C)C)N)NC2=O; structure evidence: NMR [doi:10.1021/jacs.8b10017]; database ids npatlas:NPA022841, pubchem:139590174
- gramillin B: C26H60O12N8S2, 860.3772 Da; class Lipopeptide, Macrocyclic; moieties anhydride bond, disulfide bond; SMILES CCCCCCCC[C@H]1C(=O)N[C@H]2CSSC[C@@H](C(=O)OC(=O)CCC[C@@H](C(=O)N[C@H](C(=O)N[C@H](C(=O)N[C@H](C(=O)N1)CC(C(=O)N)O)CO)CC(C)C)N)NC2=O; structure evidence: NMR [doi:10.1021/jacs.8b10017]; database ids pubchem:139590175, npatlas:NPA022842

Genes, in cluster order
- FGSG_00036 (ESU05137.1; 1598 aa, - strand): hypothetical protein. predicted role: biosynthetic, additional; domain order PKS_KS(Iterative-KS)
- FGSG_11655 (ESU05138.1; 408 aa, + strand): hypothetical protein. predicted role: biosynthetic, additional; domains p450
- FGSG_11656 (ESU05139.1; 2060 aa, + strand): hypothetical protein. predicted role: biosynthetic, additional; domain order SAT - PKS_AT
- FGSG_00038 (ESU05140.1; 197 aa, - strand): hypothetical protein
- FGSG_00039 (ESU05141.1; 333 aa, + strand): hypothetical protein
- FGSG_00040 (ESU05142.1; 726 aa, - strand): hypothetical protein
- FGSG_11657 (ESU05143.1; 740 aa, - strand): hypothetical protein
- FGSG_11658 (ESU05144.1; 338 aa, - strand): hypothetical protein
- FGSG_11659 (ESU05145.1; 4468 aa, - strand): hypothetical protein. predicted role: biosynthetic; domain order AMP-binding - PCP - Condensation_DCL - AMP-binding - PCP - Condensation_DCL - AMP-binding - PCP - Condensation_DCL - AMP-binding - PCP - Condensation_DCL
- FGSG_11660 (ESU05146.1; 905 aa, - strand): hypothetical protein. predicted role: biosynthetic; domain order AMP-binding - PCP
- FGSG_00043 (ESU05147.1; 344 aa, - strand): hypothetical protein. predicted role: biosynthetic, additional
- FGSG_00044 (ESU05148.1; 322 aa, + strand): hypothetical protein. predicted role: biosynthetic, additional; domains Abhydrolase_6
- FGSG_00045 (ESU05149.1; 282 aa, - strand): hypothetical protein. predicted role: biosynthetic, additional; domains Abhydrolase_6, PF00561
- FGSG_00046 (ESU05150.1; 1445 aa, + strand): hypothetical protein. predicted role: transport
- FGSG_00047 (ESU05151.1; 401 aa, + strand): hypothetical protein. domain order Thioesterase
- FGSG_00048 (ESU05152.1; 381 aa, + strand): hypothetical protein. predicted role: biosynthetic, additional; domains 2OG-FeII_Oxy
- FGSG_00049 (ESU05153.1; 382 aa, + strand): hypothetical protein. domain order Aminotran_4
- GRA1 (FGRAMPH1_01G00143): NRPS8
- GRA2 (FGRAMPH1_01T00141): transcription factor

References: PMID 30395461, doi:10.1021/jacs.8b10017